Automatic matches of the figure's words to Homo sapiens gene names (unchecked): MDM2, IL11, STAT3, AN, SMURF1, SLC14A1

Caption: Crosstalk of UTs with other signaling pathways. UT-A can be directly phosphorylated by PKA, AMPK, and PKC and can be ubiquitinated by MDM2. IL-11R inhibits UT-A via regulating STAT3. UT-B interacts with TβRII and stabilizes the TβRII protein, hindering Smurf1 mediated K48 linked ubiquitination degradation and enhancing TGF-β/Smad signaling. Snail directly upregulates SLC14A1 via transcriptional regulation. TGF-β pathway and SLC14A1 establish a positive feedback loop. The figure was created by Figdraw (www.figdraw.com, accessed on 3 August 2025)
Paper: Urea Transporters in Cancer: Emerging Roles and Their Clinical Implications. Huimin Sun, et al. Biomedicines. 2025 Nov;13(11). PMC12649947, F3
Pathway figure: Crosstalk of UTs with other signaling pathways
